MNXR183893: fatty acid kinase

Reaction: octadecanoate + ATP = ADP + stearoyl phosphate
Mass and charge balanced.
Compounds:
- octadecanoate (MNXM236; chebi:25629), C18H35O2, charge -1, SMILES CCCCCCCCCCCCCCCCCC(=O)[O-]
- ATP (MNXM3; chebi:30616), C10H12N5O13P3, charge -4, SMILES NC1=NC=NC2=C1N=CN2[C@@H]1O[C@H](COP(=O)([O-])OP(=O)([O-])OP(=O)([O-])[O-])[C@@H](O)[C@H]1O
- ADP (MNXM40333; chebi:456216), C10H12N5O10P2, charge -3, SMILES NC1=NC=NC2=C1N=CN2[C@@H]1O[C@H](COP(=O)([O-])OP(=O)([O-])[O-])[C@@H](O)[C@H]1O
- stearoyl phosphate (MNXM819101; metacycM:CPD-21425), C18H35O5P, charge -2, SMILES CCCCCCCCCCCCCCCCCC(=O)OP(=O)([O-])[O-]
EC numbers: 2.7.2.18 (fatty acid kinase); 2.7.2.b

The same reaction in each source database:
- MetaCyc RXN-19811: ATP + stearate => ADP + stearoyl phosphate
- ModelSEED rxn41171: ATP + ocdca = ADP + stearoyl phosphate
